MNXR204623: reaction in the MetaNetX namespace

Reaction: Donepezil Metabolite M11 (MNXM1560597) [side 1] + H(+) (MNXM1) [side 1] + ADP (MNXM40333) [side 1] + phosphate (MNXM9) [side 1] = Donepezil Metabolite M11 (MNXM1560597) [side 2] + ATP (MNXM3) [side 1] + H2O (WATER) [side 1]
Mass and charge balanced. Transport between compartments.

The same reaction in each source database:
- VMH DNPZ_M11abc: Water [cytosol] + ATP [cytosol] + Donepezil Metabolite M11 [extracellular] => h [cytosol] + ADP [cytosol] + hydrogenphosphate [cytosol] + Donepezil Metabolite M11 [cytosol]
